# beta-phosphoglucomutase
KEGG ortholog K01838
Symbol: pgmB
EC: 5.4.2.6

## Reactions catalysed
beta-D-Glucose 1-phosphate <=> beta-D-Glucose 6-phosphate (R02728)
beta-D-Glucose 1-phosphate <=> D-Glucose 6-phosphate (R11310)

## Pathways
Starch and sucrose metabolism (map00500)

## Functional classification
Enzymes > 5. Isomerases > 5.4  Intramolecular transferases > 5.4.2  Phosphotransferases (phosphomutases) > 5.4.2.6  beta-phosphoglucomutase

## Genes in model organisms
Escherichia coli K-12 MG1655: ycjU
Bacillus subtilis subsp. subtilis 168: pgcM

## Cross-references
COG: COG0637
GO: 0008801

## References
Qian N et al. Product formation and phosphoglucomutase activities in Lactococcus lactis: cloning and characterization of a novel phosphoglucomutase gene. Microbiology 143 ( Pt 3):855-65 (1997) PMID:9084169
